Operon: rsmE-gshB
Species: Escherichia coli K-12 MG1655
Database: RegulonDB 14.5
Location: 3091134-3092828, forward strand
Promoter sequences: the transcription start is the capital letter

Genes in order:
1. rsmE (b2946): 16S rRNA m3U1498 methyltransferase
2. gshB (b2947): glutathione synthetase

Transcription units:
- rsmE, gshB. Weak evidence, PMID 31964733.
